# pre-mRNA-splicing factor SYF1
KEGG ortholog K12867
Symbol: SYF1, XAB2

[Pathways]
* Spliceosome (map03040)

[Functional classification]
* KEGG Orthology (KO) > Brite Hierarchies > Protein families: genetic information processing > Messenger RNA biogenesis
* KEGG Orthology (KO) > Brite Hierarchies > Protein families: genetic information processing > Spliceosome
* Messenger RNA biogenesis > Eukaryotic type > mRNA surveillance and transport factors > Transport factors > Other transport factors
* Spliceosome > Complex B > Other components > Prp19-related factors
* Spliceosome > Complex C > Other components > Prp19-related factors

[Genes in model organisms]
* Homo sapiens (human): XAB2
* Mus musculus (house mouse): Xab2
* Drosophila melanogaster (fruit fly): fand
* Caenorhabditis elegans (nematode): syf-1
* Saccharomyces cerevisiae (budding yeast): SYF1
* Arabidopsis thaliana (thale cress): AT5G28740
* Rattus norvegicus (rat): Xab2
* Danio rerio (zebrafish): xab2
* Schizosaccharomyces pombe (fission yeast): cwf3
* Oryza sativa japonica (Japanese rice): 4344088

[References]
* Nakatsu Y et al. XAB2, a novel tetratricopeptide repeat protein involved in transcription-coupled DNA repair and transcription. J Biol Chem 275:34931-7 (2000) doi:10.1074/jbc.M004936200
